Organism: Mus musculus

Receptors in cell-cell communication lists:
Fcer1a (High affinity immunoglobulin epsilon receptor subunit alpha): listed by Baccin 2020, Cain 2020, LIANA mouse consensus, Skelly 2018; secreted ligand; curators' verdict: not expressed; PMID 10917520

Ligand: Itih2
Protein name: Inter-alpha-trypsin inhibitor heavy chain H2